Pathway figure: Biochemical pathways of amino acid metabolism and their physiologic functions
Paper: Amino acid metabolism in glioblastoma pathogenesis, immune evasion, and treatment resistance. Shriyansh Srivastava, et al. Cancer Cell Int. 2025;25(NA). PMC11908050, F2

Caption: Biochemical pathways of amino acid metabolism and their physiologic functions. αKG indicates α-ketoglutarate; ASNS, asparagine synthetase; ASP, aspartate; ATP, adenosine triphosphate; GLNS, glutathione synthetase; GLT, glutathione; OA, oxaloacetate; PH, phenylalanine hydroxylase; SHMT, serine hydroxymethyltransferase
